Molecular mechanisms of immunogenic cell death and tumor-specific immune activation via unfolded protein response (UPR) activation by anticancer drugs
Impact of Complex Apoptotic Signaling Pathways on Cancer Cell Sensitivity to Therapy. Ryungsa Kim, et al. Cancers (Basel). 2024 Mar;16(5). PMC10930821, F5

Molecular mechanisms of immunogenic cell death and tumor-specific immune activation via unfolded protein response (UPR) activation by anticancer drugs. When anticancer drugs are administered, cancer cells exceed the UPR threshold to the point of lethality, activating the double-stranded RNA-activated protein kinase-like ER kinase (PERK) and inositol-requiring 1 (IRE1) signaling pathways and activating transcription factor 4 (ATF4) and growth arrest- and DNA damage-inducible gene 153 (Gadd153)/CCAAT/enhancer-binding protein homologous protein (CHOP) induction, which in turn downregulates X-linked inhibitor of apoptotic protein (XIAP), decreasing antiapoptotic and increasing proapoptotic B-cell lymphoma 2 (Bcl-2) protein expression, leading to cell death. In this process, dying cancer cells externalize calreticulin (CRT) to the membrane surface and release damage-associated molecular patterns (DAMPs) such as ATP, annexin 1, and high mobility group box 1 (HMGB1) for immune activation. Dendritic cells (DCs) are recruited and activated by the secretion of ATP that binds to P2RY2 and P2RX7 receptors. They are then homed by the binding of released annexin 1 to formyl peptide receptor 1 (FPR1). CRT stimulates the phagocytosis of dying cancer cells by binding to CD91 receptors on DCs. HMGB1 release stimulates DC recruitment via binding to receptor for advanced glycation end products (RAGE) receptors and induces DC maturation via toll-like receptor 4 (TLR4) signaling. Mature DCs migrate to lymph nodes, where they cross-prime and cause the clonal expansion of T cells, including interleukin 12 (IL-12) and type I interferon (IFN). IFN-γ-producing T cells are recruited and exert cytotoxic responses to eradicate cancer cells. Tumor antigens (TAs) released from dying cells are taken up by immature DCs, which then activate and mature. TAs and tumor-associated antigens (TAAs) are processed in mature DCs and presented to CD8+ T cells as major histocompatibility complex I (MHC I) molecules, generating cytotoxic T lymphocytes (CTLs) for tumor-specific immune responses. This figure was custom-made by Wiley Editing Services based on our freehand drawing

Text mining of the figure suggests these Homo sapiens genes: ATF4, XIAP, P2RX7, P2RY2, HMGB1, TLR4, FPR1, IFNG
